Possible Homo sapiens genes, matched automatically to the figure's text: WNT1, WNT16, WNT4, WNT2, WNT3, WNT5A, TNFSF11, TNFRSF11A, SFRP2, WNT2B, WNT9A, WNT9B, WNT10A, WNT5B, WNT3A, WNT6, WNT7A, WNT7B, WNT8A, WNT8B, WNT10B, WNT11, INHBA, INHBB, DKK1, IL1B, IL1A, IL11, IL6, IL7, IL3, TNFRSF11B, IKBKG

Caption: BMME in myeloma bone disease. MPC cause the dysregulation and uncoupling of bone remodeling by interacting with the BMME to induce osteoclast-activating factors (OAFS) to promote osteoclastogenesis while simultaneously secreting osteoblast inhibitory factors (OBIFS) to inhibit osteoblastogenesis.Abbreviations: Dkk-I, dickkopf-1; sFRP2, secreted frizzled-related protein 2; IL-1, interleukin-1; IL-3, interleukin-3; IL-6, interleukin-6; IL-7, interleukin-7; IL-11, interleukin-11; PTHrp, parathyroid hormone related peptide; MIP-1 α, macrophage inflammatory protein-1 alpha; RANKL, receptor activator of nuclear factor kappa B, TNFα, tumor necrosis factor alpha; OPG, osteoprotegerin.
Paper: Prevention Of Skeletal Related Events In Multiple Myeloma: Focus On The RANK-L Pathway In The Treatment Of Multiple Myeloma. Ricardo D Parrondo, et al. Onco Targets Ther. 2019;12:8467-8478. PMC6798817, Figure 1
Pathway figure: BMME in myeloma bone disease
